intraocular melanoma
Homo sapiens, PhosphoSitePlus disease-associated sites

Proteins with increased modification (1):
- RB1 (RB transcriptional corepressor 1): S811-p increased; S807-p increased; PMID 10969768
